HAMP (Homo sapiens): relations recorded in Comparative Toxicogenomics Database
This database curates links between chemicals and genes. Its gene-to-gene pairs are inferred by rule, often only because both genes are linked to the same chemical, so the cited papers may not show a direct effect.

HAMP catalyses a step that precedes the step catalysed by CP [PMID 12572680, 16460831, 16648237, 20655381]; FXN [PMID 16460831, 16648237, 17101455]; NQO1 [PMID 16460831, 16648237, 17178108].
HAMP changes the state of APP [PMID 15993987, 16460831, 16648237]; CASP3 [PMID 16460831, 16648237, 27916511, 31678598]; EGLN1 [PMID 16460831, 16648237, 16649251]; FEN1 [PMID 16460831, 16648237, 20622253]; FTH1 [PMID 16460831, 16648237, 17070541]; FTL [PMID 12644586, 16460831, 16648237]; FTMT [PMID 12644586, 16460831, 16648237]; FXN [PMID 16460831, 16648237, 16911956]; HBA1 [PMID 16460831, 16648237]; HBA2 [PMID 16460831, 16648237]; HDAC8 [PMID 16460831, 16648237, 16681389]; IFNG [PMID 15799959, 16460831, 16648237]; NEIL1 [PMID 16460831, 16648237, 20622253]; NEIL2 [PMID 16460831, 16648237, 20622253]; PARP1 [PMID 16460831, 16648237, 31678598]; POLB [PMID 16460831, 16648237, 20622253]; SLC40A1 [PMID 16460831, 16648237, 20655381]; TF [PMID 2039817, 8782865, 11193083, 15214510, 16460831, 16564538 and 9 more].
HAMP controls expression of SLC11A2.
HAMP has its expression controlled by AHR [PMID 31669099]; BMP6 [PMID 24746831]; IL6; PPARG [PMID 16197558]; TNF [PMID 21685415].
HAMP has its state changed by BMP6.
HAMP is affected by 1,10-phenanthroline [PMID 25633564]; 10-(beta-Dimethylaminopropionyl)phenothiazine [PMID 25633564]; 17beta-estradiol [PMID 20106945, 25686467, 32145629, 32622090]; 2,2',4,4',5,5'-hexachlorobiphenyl [PMID 25686467]; 2,2',4,4'-Tetrabromodiphenyl ether [PMID 23146750, 25614096]; 2,2'-bipyridine [PMID 19924283]; 2,3,7,8-tetrachlorodibenzodioxine [PMID 15703262, 16267337, 20106945, 21632981, 26238291, 32109520]; 3,3',4,4',5-pentachlorobiphenyl [PMID 25686467]; Benzamil [PMID 25633564]; CGS 15943 [PMID 25633564]; CH-223191 [PMID 31669099]; FREE Fe [PMID 20655381]; Iron [PMID 20655381]; Licochalcone B [PMID 33647349]; Omeprazole [PMID 31669099]; Rutecarpine [PMID 25633564]; Silver [PMID 26014281]; Vincristine [PMID 25633564]; acetaldehyde [PMID 16737972]; aflatoxin B1 [PMID 19770486, 21632981, 21641981, 27153756]; apomorphine [PMID 25633564]; aristolochic acid A [PMID 33212167]; benzo[a]pyrene [PMID 16269432, 17690111, 20106945, 22228805, 27901495]; benzo[a]pyrene diol epoxide I [PMID 26238291]; benzo[b]fluoranthene [PMID 16269432].
HAMP is affected by beta-naphthoflavone [PMID 32858204]; bisphenol A [PMID 30903817]; camptothecin [PMID 25633564]; cantharidin [PMID 25633564]; chlorpyrifos [PMID 25176568]; ciglitazone [PMID 16197558]; cisplatin [PMID 33545341]; cobalt dichloride [PMID 21558026, 25633564]; colforsin daropate hydrochloride [PMID 25633564]; copper(II) sulfate [PMID 19549813]; cyclosporin A [PMID 19770486, 25562108, 27989131]; desferrioxamine B [PMID 25633564]; dibenz[a,h]anthracene [PMID 16269432]; dibenzo[a,l]pyrene [PMID 17690111]; dicrotophos [PMID 28302478]; diethyl maleate [PMID 33545341]; dioxygen [PMID 19924283]; dorsomorphin [PMID 25633564]; ethanol [PMID 16737972, 17207112, 24746831, 34590183]; etoposide [PMID 25270620, 25633564]; ferric ammonium citrate [PMID 25633564]; fomepizole [PMID 16737972]; heparin [PMID 25633564, 25686467]; hexadecanoic acid [PMID 17658692]; hydrogen peroxide [PMID 23410634].
HAMP is affected by kenpaullone [PMID 25633564]; lansoprazole [PMID 31669099]; leflunomide [PMID 28988120]; lipopolysaccharide [PMID 11113132, 16565419, 16648237, 17255318, 19252488, 21303654 and 2 more]; menadione [PMID 23410634]; methapyrilene [PMID 28935588]; methimazole [PMID 20144635]; niclosamide [PMID 25633564, 28284560]; nocodazole [PMID 25633564]; pantoprazole [PMID 31669099]; papaverine [PMID 25633564]; paracetamol [PMID 22230336, 22610607, 29067470, 32479839]; protein kinase inhibitor [PMID 28003376]; quercetin [PMID 21632981]; quinolin-8-ol [PMID 21632981]; rabeprazole [PMID 31669099]; rottlerin [PMID 25633564]; tamoxifen [PMID 25686467]; tert-butyl hydroperoxide [PMID 18804290, 23410634]; triclosan [PMID 30510588]; tris(2-butoxyethyl) phosphate [PMID 29024780]; urethane [PMID 28818685]; valproic acid [PMID 29154799].